Type: synthetic organic, approved drug

Targets:
Guanylyl cyclase, α1β1 [GUCY1A1|GUCY1B1] (activator, activation, selective; human; PMID 28557445)
Guanylyl cyclase, α2β1 [GUCY1A2|GUCY1B1] (activator, activation; human; PMID 28557445)

Ligand: vericiguat